Arf6 (MGI:MGI:99435)
GO-CAM causal activity model. Organism: Mus musculus.

Annotated activities:
- Arf6 has GTP binding [author statement supported by traceable reference: PMID 8947846]
- Arf6 acts causally upstream of or within myeloid cell apoptotic process (occurs in fetal derived definitive erythrocyte; occurs in liver) [mutant phenotype: PMID 16880525]
- Arf6 acts causally upstream of or within protein transport [author statement supported by traceable reference: PMID 8947846]
- Arf6 acts causally upstream of or within regulation of neuron projection development [RNAi: PMID 27330119]
- Arf6 acts causally upstream of or within establishment of epithelial cell polarity [mutant phenotype: PMID 20080746]
- Arf6 acts causally upstream of or within liver development [mutant phenotype: PMID 16880525]
- Arf6 acts causally upstream of or within hepatocyte apoptotic process (occurs in liver; occurs in hepatocyte) [mutant phenotype: PMID 16880525]
- Arf6 has protein binding; input Tjap1 [physical interaction: PMID 22841714]
- Arf6 has protein binding; input Npm1 [physical interaction: PMID 24616519]
Other statements:
- Arf6 (located in cytoplasm) [direct assay: PMID 8947846]
- Arf6 (located in endosome) [author statement supported by traceable reference: PMID 8947846]
- Arf6 (located in plasma membrane) [direct assay: PMID 8947846]